1,6-anhydro-N-acetylmuramate degradation in Albidiferax ferrireducens (strain ATCC BAA-621 / DSM 15236 / T118) (Rhodoferax ferrireducens)

Class: Amino-sugar metabolism

Member: Anhydro-N-acetylmuramic acid kinase, gene anmK (Rfer_0726), UniProt Q220S7, EC 2.7.1.170
  1,6-anhydro-N-acetyl-beta-muramate + ATP + H2O = N-acetyl-D-muramate 6-phosphate + ADP + H(+) [RHEA:24952]
  Evidence for the pathway: by sequence model
